EC 2.4.1.188: N-acetylglucosaminyldiphosphoundecaprenol glucosyltransferase (BRENDA)
Reaction: UDP-alpha-D-glucose + N-acetyl-D-glucosaminyl-diphospho-ditrans,octacis-undecaprenol = UDP + beta-D-glucosyl-(1->4)-N-acetyl-D-glucosaminyl-diphospho-ditrans,octacis-undecaprenol
Class: Transferases > Glycosyltransferases > Hexosyltransferases
Synonyms: UDP-D-glucose:N-acetylglucosaminyl pyrophosphorylundecaprenol glucosyltransferase, uridine diphosphoglucose-acetylglucosaminylpyrophosphorylundecaprenol glucosyltransferase
MetaCyc pathways: Escherichia coli serotype O:152 O antigen biosynthesis; Escherichia coli serotype O:56 O antigen biosynthesis

Protein in Weizmannia coagulans: AHU 1366 [Kumita 1988]
Natural substrates and products in Weizmannia coagulans: UDP-glucose + N-acetyl-D-glucosaminyldiphosphoundecaprenol -> UDP + beta-D-glucosyl-1,4-N-acetyl-D-glucosaminyldiphosphoundecaprenol [Kumita 1988]
Activators (+) in Weizmannia coagulans: (NH4)2SO4 (stimulation) [Kumita 1988]; glycerol (at 20% stimulates 3fold) [Kumita 1988]; KCl (at 0.6 M stimulation) [Kumita 1988]; MgCl2 (at 40 mM stimulation) [Kumita 1988]; NaCl (stimulation) [Kumita 1988]; NH4Cl (stimulation) [Kumita 1988]; Nonidet P-40 (at 0.1% slight stimulatory) [Kumita 1988]
KM in Weizmannia coagulans: 0.021 mM for UDP-glucose [Kumita 1988]
Localisation in Weizmannia coagulans: membrane [Kumita 1988]
pH optimum in Weizmannia coagulans: 6.6-8 [Kumita 1988]
Temperature optimum in Weizmannia coagulans: 25 °C (assay at) [Kumita 1988]
Stability in Weizmannia coagulans: stabilization of the solubilized enzyme by cations and glycerol [Kumita 1988]
Storage in Weizmannia coagulans: -18°C, several months without significant loss of activity [Kumita 1988]
Purification in Weizmannia coagulans: partial [Kumita 1988]

Protein in Weizmannia coagulans AHU 1366: AHU 1366 [Kumita 1988]
Natural substrates and products in Weizmannia coagulans AHU 1366: UDP-glucose + N-acetyl-D-glucosaminyldiphosphoundecaprenol -> UDP + beta-D-glucosyl-1,4-N-acetyl-D-glucosaminyldiphosphoundecaprenol [Kumita 1988]

References:
[Kumita 1988] Kumita, K.; Murazumi, N.; Araki, Y.; Ito, E. Solubilization and properties of UDP-D-glucose:N-acetylglucosaminyl pyrophosphorylundecaprenol glucosyltransferase from Bacillus coagulans AHU 1366 membranes (1988), J. Biochem., 104, 985-988.